arsenite methyltransferase
Rhea reaction RHEA:69460

Enzyme classification: EC 2.1.1.137, arsenite methyltransferase
Equation: arsenic triglutathione + [thioredoxin]-dithiol + S-adenosyl-L-methionine + 2 H2O = methylarsonous acid + [thioredoxin]-disulfide + 3 glutathione + S-adenosyl-L-homocysteine + H(+)
Left side:
- arsenic triglutathione [arsenic triglutathione(3−)]: CHEBI:183640; formula C30H45AsN9O18S3, charge -3; SMILES [NH3+][C@@H](CCC(=O)N[C@@H](CS[As](SC[C@H](NC(=O)CC[C@H]([NH3+])C(=O)[O-])C(=O)NCC(=O)[O-])SC[C@H](NC(=O)CC[C@H]([NH3+])C(=O)[O-])C(=O)NCC(=O)[O-])C(=O)NCC(=O)[O-])C(=O)[O-]
- [thioredoxin]-dithiol: GENERIC:10698; reactive part L-cysteine residue (CHEBI:29950, position n); reactive part L-cysteine residue (CHEBI:29950, position n+3)
- S-adenosyl-L-methionine [S-adenosyl-L-methionine zwitterion]: CHEBI:59789; formula C15H23N6O5S, charge 1; SMILES C[S+](CC[C@H]([NH3+])C(=O)[O-])C[C@H]1O[C@@H](n2cnc3c(N)ncnc32)[C@H](O)[C@@H]1O
- 2 x H2O [water]: CHEBI:15377; formula H2O, charge 0; SMILES O
Right side:
- methylarsonous acid: CHEBI:17826; formula CH5AsO2, charge 0; SMILES C[As](O)O
- [thioredoxin]-disulfide: GENERIC:10700; reactive part L-cystine residue (CHEBI:50058, position n/n+3)
- S-adenosyl-L-homocysteine [S-adenosyl-L-homocysteine zwitterion]: CHEBI:57856; formula C14H20N6O5S, charge 0; SMILES Nc1ncnc2c1ncn2[C@@H]1O[C@H](CSCC[C@H]([NH3+])C(=O)[O-])[C@@H](O)[C@H]1O
- H(+) [hydron]: CHEBI:15378; formula H, charge 1; SMILES [H+]
- 3 x glutathione [glutathionate(1−)]: CHEBI:57925; formula C10H16N3O6S, charge -1; SMILES [NH3+][C@@H](CCC(=O)N[C@@H](CS)C(=O)NCC(=O)[O-])C(=O)[O-]
Reaction SMILES (left to right): [NH3+][C@@H](CCC(=O)N[C@@H](CS[As](SC[C@H](NC(=O)CC[C@H]([NH3+])C(=O)[O-])C(=O)NCC(=O)[O-])SC[C@H](NC(=O)CC[C@H]([NH3+])C(=O)[O-])C(=O)NCC(=O)[O-])C(=O)NCC(=O)[O-])C(=O)[O-].*N[C@@H](CS)C(*)=O.*N[C@@H](CS)C(*)=O.C[S+](CC[C@H]([NH3+])C(=O)[O-])C[C@H]1O[C@@H](N2C=NC3=C2N=CN=C3N)[C@H](O)[C@@H]1O.[H]O[H].[H]O[H]>>C[As](O)O.*N[C@@H](CSSC[C@H](N*)C(*)=O)C(*)=O.[NH3+][C@@H](CCC(=O)N[C@@H](CS)C(=O)NCC(=O)[O-])C(=O)[O-].[NH3+][C@@H](CCC(=O)N[C@@H](CS)C(=O)NCC(=O)[O-])C(=O)[O-].[NH3+][C@@H](CCC(=O)N[C@@H](CS)C(=O)NCC(=O)[O-])C(=O)[O-].NC1=NC=NC2=C1N=CN2[C@@H]1O[C@H](CSCC[C@H]([NH3+])C(=O)[O-])[C@@H](O)[C@H]1O.[H+]
Status: approved, chemically balanced.
Gene Ontology function: GO:0030791 arsenite methyltransferase activity
Cross-references: MetaCyc RXN-22330; KEGG R12917

Enzymes curated in Swiss-Prot (8 proteins, 8 organisms):
- Aquipseudomonas alcaligenes (strain ATCC 14909 / DSM 50342 / CCUG 1425 / JCM 20561 / NBRC 14159 / NCIMB 9945 / NCTC 10367 / 1577) (Pseudomonas alcaligenes): arsM, Arsenite methyltransferase (U2ZU49; experimental; PMID:25681184)
- Clostridium sp: arsM, Arsenite methyltransferase (A0A0D3MJQ5; experimental; PMID:25790486)
- Homo sapiens (Human): AS3MT, Arsenite methyltransferase (Q9HBK9; experimental; PMID:16407288, PMID:25997655)
- Methanosarcina acetivorans (strain ATCC 35395 / DSM 2834 / JCM 12185 / C2A): arsM, Arsenite methyltransferase (Q8TJK1; experimental; PMID:25295694)
- Rattus norvegicus (Rat): As3mt, Arsenite methyltransferase (Q8VHT6; experimental; PMID:11790780)
- Rhodopseudomonas palustris (strain ATCC BAA-98 / CGA009): arsM, Arsenite methyltransferase (Q6N3Y0; experimental; PMID:16452170)
- Halobacterium salinarum (strain ATCC 700922 / JCM 11081 / NRC-1) (Halobacterium halobium): arsM, Arsenite methyltransferase (O52025; by similarity)
- Mus musculus (Mouse): As3mt, Arsenite methyltransferase (Q91WU5; by similarity)

Literature: PMID:27105594, PMID:16452170, PMID:15526190, PMID:25325836
